cycling of ran in nucleocytoplasmic transport
Signed pathway graph from BioCarta. Organism: Homo sapiens.
Genes (1): RCC1

NPC activates or gives rise to (+) Ran/GTP/Exportin/RNA strand; Ran/GDP/Cargo/Importin
Cargo is released or formed from RCC1, Ran/GDP/Cargo/Importin
Exportin is released or formed from Ran/GTP/Exportin/RNA strand
Importin is released or formed from Ran/GDP/Cargo/Importin
Ran/GDP/Cargo/Importin is a complex of Importin, Cargo, Ran/GDP
Ran/GTP is a complex of Ran/GDP/Cargo/Importin
Ran/GTP/Exportin/RNA strand is a complex of RNA strand, Exportin, Ran/GTP
Ran/GDP is a complex of RanGAP/RanBP1/RanBP2, Ran/GTP/Exportin/RNA strand
RNA strand is released or formed from Ran/GTP/Exportin/RNA strand